OptFlux repository model iVW583: Stilbene and coumarine biosynthesis
Organism: an organism that the file does not name
6 reactions and 2 genes.

reaction | equation | compartment | EC | gene rule | PMID
cinnamyl-alcohol dehydrogenase | CONIFAL + NADPH ⇌ CONIFOL + NADP | cytoplasm | 1.1.1.195 | Contig1416.orf3 | -
cinnamyl-alcohol dehydrogenase | CONIFAL + NADPH ⇌ CONIFOL + NADP | cytoplasm | 1.1.1.195 | Contig1901.orf2 | -
cinnamyl-alcohol dehydrogenase | COUMAL + NADPH ⇌ COUMOL + NADP | cytoplasm | 1.1.1.195 | Contig1416.orf3 | -
cinnamyl-alcohol dehydrogenase | COUMAL + NADPH ⇌ COUMOL + NADP | cytoplasm | 1.1.1.195 | Contig1901.orf2 | -
cinnamyl-alcohol dehydrogenase | NADPH + SINAL ⇌ NADP + SINOL | cytoplasm | 1.1.1.195 | Contig1901.orf2 | -
cinnamyl-alcohol dehydrogenase | NADPH + SINAL ⇌ NADP + SINOL | cytoplasm | 1.1.1.195 | Contig1416.orf3 | -